hsa-miR-378g
Mus musculus, miRTarBase

Content: experimentally tested microRNA to target interactions; genes are those of the organism named

Weak evidence from HITS-CLIP聽, PMID 24038734 (2):
Map1b, Mill2
